Organism: Mus musculus
Source: PhosphoSitePlus kinase-substrate dataset
Notation: residue and position, then seven residues on each side, with modifiable residues in lower case

Substrates (3):
- Tpm1 (tropomyosin 1, alpha): S283 HALNDMtsI______ in Tropomyosin (in vivo, human kinase)
- Olig2 (oligodendrocyte transcription factor 2): S13 SLVSsRPssPEPDDL (in vivo); S13 SLVSsRPssPEPDDL (in vitro, human kinase)
- Cacna1a (calcium channel, voltage-dependent, P/Q type, alpha 1A subunit): S2363 AHDAYsEsEDDWC__ (in vitro, rat kinase); S2361 RGAHDAYsEsEDDWC (in vitro, rat kinase)

Kinase: Csnk2b (casein kinase 2, beta polypeptide)
